Pathway figure: Microbiota modulating PD1/PD-L1 axis
Paper: Unveiling the interplay between microbiota and PD1/PD-L1 axis in tumor immunity and immunotherapy. Qiguang Lu, et al. Front Immunol. 2025 Nov 27;16(NA). PMC12695803, F2
Automatic matches of the figure's words to Homo sapiens gene names (unchecked): CD28, PDCD1, PNP

Caption: Mechanisms of microbiota modulating PD1/PD-L1 axis. Butyrate increases PD-1 expression and enhances the anti-PD-1 therapeutic response by enhancing histone H3K27 acetylation on the promoters of PDCD1 and CD28 in CD8+ T cells. The 3HB from KD inhibits the upregulation of PD-L1 in myeloid cells induced by immunotherapy and simultaneously promotes the expansion of CTLs. Plant-derived nanoparticles GELNs can enrich DHA through the regulation of intestinal bacteria (such as the Conidae and Lactobacillus families). DHA binds to the PD-L1 promoter and inhibits its transcription by antagonizing c-Myc, thereby making the tumor sensitive to PD-L1 inhibitors. FMT combined with salinomycin increases the levels of propionate and butyrate, promotes the infiltration of CD8+ T cells, and reduces the expression of PD-L1. The extracellular vesicles derived from Bifidobacterium upregulate PD-L1 through the TLR4-NF-κB pathway and simultaneously enhance the infiltration of CD8+ T cells
